MNXR133640: L-xylulose reductase

Reaction: 3-Hydroxyheptan-2-one + NADP(+) = H(+) + 2,3-Heptanedione + NADPH
Mass and charge balanced.
Compounds:
- 3-Hydroxyheptan-2-one (MNXM100052; chebi:180003), C7H14O2, charge 0, SMILES CCCCC(O)C(C)=O
- NADP(+) (MNXM5; chebi:58349), C21H25N7O17P3, charge -3, SMILES NC(=O)C1=CC=C[N+]([C@@H]2O[C@H](COP(=O)([O-])OP(=O)([O-])OC[C@H]3O[C@@H](N4C=NC5=C4N=CN=C5N)[C@H](OP(=O)([O-])[O-])[C@@H]3O)[C@@H](O)[C@H]2O)=C1
- H(+) (MNXM1; mnx:PROTON), H, charge 1, SMILES [H+]
- 2,3-Heptanedione (MNXM34472; chebi:88623), C7H12O2, charge 0, SMILES CCCCC(=O)C(C)=O
- NADPH (MNXM738702; chebi:57783), C21H26N7O17P3, charge -4, SMILES NC(=O)C1=CN([C@@H]2O[C@H](COP(=O)([O-])OP(=O)([O-])OC[C@H]3O[C@@H](N4C=NC5=C4N=CN=C5N)[C@H](OP(=O)([O-])[O-])[C@@H]3O)[C@@H](O)[C@H]2O)C=CC1
EC numbers: 1.1.1.10 (L-xylulose reductase); 1.1.1.184 (carbonyl reductase (NADPH)); 1.1.1.50 (3alpha-hydroxysteroid 3-dehydrogenase (Si-specific))

The same reaction in each source database:
- SABIO-RK 8034: H+ + NADPH + 2,3-Heptanedione = NADP+ + 3-Hydroxyheptan-2-one
